divamide A biosynthetic gene cluster from Prochloron didemni (MIBiG BGC0001576)

Organism: Prochloron didemni (NCBI taxon 1216)
Biosynthetic class: ribosomal, RiPP
Locus: KY115608.1
Annotation: completeness unknown, quality questionable.

Compounds
- divamide A: C87H138N21O28S3+, 2020.9177 Da; SMILES CC[C@H](C)[C@H]1C(=O)N[C@H](C(=O)N[C@@H]2[C@@H](SC[C@H]3C(=O)N[C@@H](CNCCCC[C@H](NC(=O)[C@H]4[C@@H](SC[C@@H](C(=O)N[C@H](C(=O)N[C@H](C(=O)N[C@H]([C@@H](SC[C@@H](C(=O)N[C@H](C(=O)NCC(=O)N[C@H](C(=O)N4)[C@@H](C)O)[C@H](C(=O)O)O)NC(=O)[C@@H](NC(=O)[C@@H](NC2=O)[C@@H](C)CC)C(C)C)C)C(=O)N3)CO)C)NC(=O)[C@H](CCC(=O)O)[N+](C)(C)C)C)C(=O)O)C(=O)N[C@H](C(=O)NCC(=O)N1)CC5=CC=CC=C5)C)C(C)C; database ids pubchem:131801640

Genes, in cluster order
- divN (ARD09209.1): DivN
- divorf1 (ARD09208.1): DivU. predicted role: other
- divT (ARD09207.1): DivT. predicted role: transport
- divMT (ARD09206.1): DivMT
- divY (ARD09205.1): DivY
- divX (ARD09204.1): DivX. predicted role: biosynthetic, additional; domains TIGR03798
- divM (ARD09203.1): DivM. predicted role: biosynthetic; domains DUF4135, LANC_like
- divA (ARD09202.1): DivA

References: PMID 29291350